Isopentenyl diphosphate biosynthesis via DXP pathway in Shewanella baltica (strain OS223)

Class: Isoprenoid biosynthesis

Sub-pathway: isopentenyl diphosphate from 1-deoxy-D-xylulose 5-phosphate
Step 1 of 6: 1-deoxy-D-xylulose 5-phosphate reductoisomerase, gene dxr (Sbal223_2896), UniProt B8E7R0, EC 1.1.1.267
  1-deoxy-D-xylulose 5-phosphate + NADPH + H(+) => 2-C-methyl-D-erythritol 4-phosphate + NADP(+) [RHEA:13717]
  Cofactors: Mg(2+), Mn(2+)
  Evidence for the pathway: by sequence model
Step 3 of 6: 4-diphosphocytidyl-2-C-methyl-D-erythritol kinase, gene ispE (Sbal223_3549), UniProt B8E818, EC 2.7.1.148
  4-CDP-2-C-methyl-D-erythritol + ATP = 4-CDP-2-C-methyl-D-erythritol 2-phosphate + ADP + H(+) [RHEA:18437]
  Evidence for the pathway: by sequence model
Step 4 of 6: 2-C-methyl-D-erythritol 2,4-cyclodiphosphate synthase, gene ispF (Sbal223_1240), UniProt B8E8T4, EC 4.6.1.12
  4-CDP-2-C-methyl-D-erythritol 2-phosphate = 2-C-methyl-D-erythritol 2,4-cyclic diphosphate + CMP [RHEA:23864]
  Cofactors: a divalent metal cation
  Function: Involved in the biosynthesis of isopentenyl diphosphate (IPP) and dimethylallyl diphosphate (DMAPP), two major building blocks of isoprenoid compounds. Catalyzes the conversion of 4-diphosphocytidyl-2-C-methyl-D-erythritol 2-phosphate (CDP-ME2P) to 2-C-methyl-D-erythritol 2,4-cyclodiphosphate (ME-CPP) with a corresponding release of cytidine 5-monophosphate (CMP).
  Evidence for the pathway: by sequence model
Step 5 of 6: 4-hydroxy-3-methylbut-2-en-1-yl diphosphate synthase (flavodoxin), gene ispG (Sbal223_1373), UniProt B8E9S7, EC 1.17.7.3
  (2E)-4-hydroxy-3-methylbut-2-enyl diphosphate + oxidized [flavodoxin] + H2O + 2 H(+) = 2-C-methyl-D-erythritol 2,4-cyclic diphosphate + reduced [flavodoxin] [RHEA:43604]
  Cofactors: [4Fe-4S] cluster
  Function: Converts 2C-methyl-D-erythritol 2,4-cyclodiphosphate (ME-2,4cPP) into 1-hydroxy-2-methyl-2-(E)-butenyl 4-diphosphate.
  Evidence for the pathway: by sequence model
